Ponce-de-Léon2013 - Genome scale metabolic model for Blattabacterium cuenoti (iMP240) (BioModels MODEL1311070000): Methionine Metabolism
Organism: Blattabacterium cuenoti
6 reactions and 3 genes.

reaction | equation | compartment | EC | gene rule | PMID
AHC: adenosylhomocysteinase | S-Adenosyl-L-homocysteine_C14H20N6O5S + H2O_H2O <-> Adenosine_C10H13N5O4 + L-Homocysteine_C4H9NO2S | cytosol | 3.3.1.1 | - | -
METS: methionine synthase | 5-Methyltetrahydrofolate_C20H24N7O6 + L-Homocysteine_C4H9NO2S <-> H+_H + L-Methionine_C5H11NO2S + 5,6,7,8-Tetrahydrofolate_C19H21N7O6 | cytosol | 2.1.1.14 | BLBBGE_114 | -
METAT: methionine adenosyltransferase | ATP_C10H12N5O13P3 + H2O_H2O + L-Methionine_C5H11NO2S -> S-Adenosyl-L-methionine_C15H23N6O5S + Phosphate_HO4P + Diphosphate_HO7P2 | cytosol | 2.5.1.6 | BLBBGE_345 | -
HSST: homoserine O-succinyltransferase | L-Homoserine_C4H9NO3 + Succinyl-CoA_C25H35N7O19P3S -> Coenzyme A_C21H32N7O16P3S + O-Succinyl-L-homoserine_C8H12NO6 | cytosol | 2.3.1.46 | BLBBGE_114 | -
SHSL1: O-succinylhomoserine lyase (L-cysteine) | L-Cysteine_C3H7NO2S + O-Succinyl-L-homoserine_C8H12NO6 -> L-Cystathionine_C7H14N2O4S + H+_H + Succinate_C4H4O4 | cytosol | 2.5.1.48 | BLBBGE_568 | -
CYSTL: cystathionine b-lyase | L-Cystathionine_C7H14N2O4S + H2O_H2O -> L-Homocysteine_C4H9NO2S + Ammonium_H4N + Pyruvate_C3H3O3 | cytosol | 4.4.1.8 | BLBBGE_568 | -